ABCF1 (ATP-binding cassette, sub-family F (GCN20), member 1)
Signalling relations curated in SPIKE. Organism: Homo sapiens.

Upstream: ATM regulates (effect not stated) ABCF1 by phosphorylation [Matsuoka 2007, PMID 17525332]
Interacts with: EIF6 (IP) [PMID 16169070]; PRKAB1 (Y2H) [PMID 17145710, 17353931]; PINX1 (IP) [PMID 17353931]; ITGB3BP (Y2H) [PMID 16169070, 17145710]